sho-saiko-to-kyo-shokyo-ka-oren-bukuryo
Rattus norvegicus, Comparative Toxicogenomics Database, MeSH C061187

Interactions in context:
- sho-saiko-to-kyo-shokyo-ka-oren-bukuryo inhibits the reaction [Puromycin Aminonucleoside results in decreased activity of CAT protein] (PMID 1744988)
